GRB2 (growth factor receptor-bound protein 2)
Signalling relations curated in SPIKE. Organism: Homo sapiens.

Member of: Grb2-Sos (complex); GRB2-SOS1/2 (complex)
Upstream: KIT activates (+) GRB2 by physical interaction [Thmmes 1999, PMID 10377264]
Upstream: ERBB2 activates (+) GRB2 by physical interaction [Goodearl 2001, PMID 11173924]
Upstream: PRKC activates (+) GRB2 by physical interaction [Kawakami 2003, PMID 12881490]
Upstream: FLT3 activates (+) GRB2 by physical interaction [Zhang 1999, PMID 10080542]
Upstream: RET activates (+) GRB2 by phosphorylation [Bocciardi 1997, PMID 9393871]
Upstream: TrkA/B activates (+) GRB2 by phosphorylation [Tsuruda 2004, PMID 14988025]
Upstream: FGFR activates (+) GRB2 by physical interaction [Ozaki 2005, PMID 16339969]
Upstream: EGFR activates (+) GRB2 by physical interaction [Dharmawardana 2006, PMID 16317285] [Li 2001, PMID 11726515]
Upstream: PDGFR activates (+) GRB2 by physical interaction [Park 2001, PMID 11394873]
Upstream: CD28 activates (+) GRB2 by physical interaction [Takeda 2008, PMID 18829987] [Riha 2010, PMID 21487479]
Upstream: ABL1 inhibits (-) GRB2 by phosphorylation [Li 2001, PMID 11726515] [Colicelli 2010, PMID 20841568]
Downstream: GRB2 activates (+) WASL by physical interaction [Carlier 2000, PMID 10781580]
Downstream: GRB2 activates (+) SOS1. Extracted automatically from Kegg XML filespath:hsa04510 [Dunn 2005, PMID 15746962]
Downstream: GRB2 regulates (effect not stated) PTPN11. Extracted automatically from Kegg XML filespath:hsa04630
Downstream: GRB2 regulates (effect not stated) HTT. Extracted automatically from Kegg XML filespath:hsa05040
Downstream: GRB2 activates (+) RHOU by physical interaction [Shutes 2004, PMID 15556869]
Downstream: GRB2 activates (+) PAK1 by physical interaction [Puto 2003, PMID 12522133]
Interacts with: FHOD1 (Y2H) [PMID 18624398]; EPOR (IP) [PMID 16713569]; CKAP5 [PMID 17474147]; DST (Y2H) [PMID 17145710]; SNX3 [PMID 17474147]; HCN2 [PMID 17474147]; MYO18A (Y2H) [PMID 20936779]; ABL1 (IP) [PMID 16713569, 17474147]; ACTB (Y2H) [PMID 17145710]; IRS2 [PMID 11305324]; SKAP1 [PMID 12171928]; TP63 (IP) [PMID 16713569]; SLC25A4 (Y2H) [PMID 17145710]; RUVBL1 (Y2H) [PMID 17145710]; DNAJA2 (Y2H) [PMID 17145710]; EIF4A3 (Y2H) [PMID 17145710]; DHX9 (Y2H) [PMID 17145710]; SMARCA5 (Y2H) [PMID 17145710]; MAP4K3 [PMID 17474147]; SEMA7A [PMID 17474147]; SHROOM2 [PMID 17474147]; DOK3 (IP) [PMID 17290227]; BRCA2 [PMID 17474147]; ERRFI1 (Y2H) [PMID 20936779]; H3C2 [PMID 12577067]
Interacts with: H2AC18 (Y2H) [PMID 17145710]; H2BC15 (Y2H) [PMID 17145710]; H2BC9 (Y2H) [PMID 17145710]; H4C9 (Y2H) [PMID 17145710]; THRAP3 (Y2H) [PMID 17145710]; ARPC3 (Y2H) [PMID 17145710]; RALGPS1 (IP) [PMID 16189514]; TAOK2 (Y2H) [PMID 17145710]; PDLIM7 (Y2H) [PMID 17145710]; LY6D [PMID 17474147]; DOCK1 [PMID 17474147]; AP2M1 (Y2H) [PMID 12577067, 17145710]; NAP1L5 (Y2H) [PMID 20936779]; STK32C (Y2H) [PMID 20936779]; BAD [PMID 17474147]; PRRC2A (IP) [PMID 14667819, 16713569]; DNM1 (IP) [PMID 10206341, 15834155, 16713569]; ASXL1 [PMID 17474147]; CDC27 [PMID 17474147]; ABL2 [PMID 17474147]; ERBB4 [PMID 16729043]; FCGR2B [PMID 15456754]; SCIN (Y2H) [PMID 17145710]; SCARF2 [PMID 17474147]; POLR1B [PMID 17474147]
Interacts with: SAFB2 (Y2H) [PMID 17145710]; ANXA6 (Y2H) [PMID 17145710]; GSTZ1 [PMID 17474147]; GSTP1 (Y2H) [PMID 17145710]; GRB7 (IP) [PMID 16189514]; GRB2 [PMID 12577067]; GRB2 [PMID 12577067]; RAPGEF1 [PMID 8621483]; GSN (Y2H) [PMID 17145710]; GSTM1 (Y2H) [PMID 17145710]; GSTM3 (Y2H) [PMID 17145710]; ERBB3 [PMID 16729043]; RPUSD2 [PMID 17474147]; ISG20L2 [PMID 17474147]; CAST [PMID 17474147]; AGT (Y2H) [PMID 18624398]; TLR9 [PMID 17474147]; NELFB [PMID 17474147]; DLGAP4 [PMID 17474147]; BAZ2A [PMID 17474147]; SNRNP200 (Y2H) [PMID 18624398]; SPEN [PMID 17474147]; ALAS2 (Y2H) [PMID 18624398]; EEF2 (Y2H) [PMID 17145710]; ACTR2 (Y2H) [PMID 17145710]
Interacts with: EFS [PMID 17474147]; TNK2 (IP) [PMID 16189514]; TUBB3 (Y2H) [PMID 17145710]; STAMBP (Y2H) [PMID 20936779]; EGFR (IP) [PMID 7518560, 8887653, 11084343, 12648464, 16713569]; XRCC6 (Y2H) [PMID 17145710]; FANCA [PMID 17474147]; RACGAP1 [PMID 12577067]; TMOD3 (Y2H) [PMID 17145710]; DYNLL1 (Y2H) [PMID 17145710]; SH3KBP1 (IP) [PMID 16713569]; DDX5 (Y2H) [PMID 7537265, 17145710]; F2RL2 [PMID 17474147]; ABLIM3 (Y2H) [PMID 17145710]; EHMT2 [PMID 17474147]; ATAD3A (Y2H) [PMID 17145710]; HMGN2 [PMID 17474147]; GAD1 [PMID 17474147]; CDKL5 [PMID 17474147]; APOL5 [PMID 17474147]; HTT (IP) [PMID 9079622, 16713569]; SERPINH1 (Y2H) [PMID 17145710]; FASLG (IP) [PMID 16713569]; H1-0 (Y2H) [PMID 18624398]; FRS2 (IP) [PMID 12974390, 16189514]
Interacts with: RCC2 (Y2H) [PMID 17145710]; PCMT1 (Y2H) [PMID 17145710]; CAPZB (Y2H) [PMID 17145710]; DLST (Y2H) [PMID 17145710]; DYRK3 (Y2H) [PMID 18624398]; PAK1 [PMID 12522133]; PAK2 [PMID 16374509]; PRDX1 (Y2H) [PMID 17145710]; PAX3 [PMID 17474147]; CBR1 (Y2H) [PMID 17145710]; FLNA (Y2H) [PMID 17145710, 17474147]; SLC25A3 (Y2H) [PMID 17145710]; DLX4 [PMID 17474147]; BFAR [PMID 17474147]; CALD1 (IP) [PMID 16189514]; CBLC (IP) [PMID 16189514]; PDGFRB (IP) [PMID 16713569]; DLGAP1 [PMID 17474147]; CRYBB3 [PMID 17474147]; ERBB2 (IP) [PMID 11173924, 16273093, 16713569]; NONO (Y2H) [PMID 17145710]; APP (IP) [PMID 12485888]; GRB10 [PMID 17474147]; ARHGEF11 [PMID 17474147]; AP2B1 [PMID 12577067]
Interacts with: ASAP2 [PMID 17474147]; NUCLEOLIN (Y2H) [PMID 17145710]; MYH10 (Y2H) [PMID 17145710]; MYH9 (Y2H) [PMID 17145710]; MYH11 (Y2H) [PMID 20936779]; MYL6 (Y2H) [PMID 17145710]; MYO1C (Y2H) [PMID 17145710]; MYO1A (Y2H) [PMID 17145710]; MYO6 (Y2H) [PMID 17145710]; PPP1R12A (Y2H) [PMID 17145710]; NFYB (Y2H) [PMID 20936779]; NR5A1 [PMID 17474147]; LIMA1 (Y2H) [PMID 17145710]; DROSHA [PMID 17474147]; ADAM15 (IP) [PMID 11741929, 16189514]; MYO1B (Y2H) [PMID 17145710]; CDKN1B (IP) [PMID 16189514]; ATP8 (Y2H) [PMID 20936779]; FSCN1 (Y2H) [PMID 17145710]; EIF4A1 (Y2H) [PMID 17145710]; EEF1G (Y2H) [PMID 17145710]; CFL2 (Y2H) [PMID 17145710]; PTK2B (IP) [PMID 9091579, 16713569]; MYBPC2 [PMID 17474147]; MUC1 (Y2H) [PMID 20936779]
Interacts with: DLD (Y2H) [PMID 17145710]; MTTP [PMID 17474147]; DBN1 (Y2H) [PMID 17145710]; CD28 (IP) [PMID 9694876, 21487479]; GAREM1 [PMID 19509291]; ND4 (Y2H) [PMID 20936779]; ACTN1 (Y2H) [PMID 17145710]; BIN1 [PMID 17474147]; MED14 [PMID 17474147]; GAB2 (Y2H) [PMID 9973481, 10913131, 16199887, 17145710]; DNAJA3 (Y2H) [PMID 18624398]; DAP3 [PMID 17474147]; DUT (Y2H) [PMID 17145710]; ACTN4 (Y2H) [PMID 17145710]; HMGN3 [PMID 17474147]; MAP3K1 [PMID 9733714]; RPL23 (Y2H) [PMID 17145710]; EPPK1 (Y2H) [PMID 12577067, 17145710]; AKAP6 [PMID 17474147]; ACKR3 [PMID 17474147]; DNAJB11 (Y2H) [PMID 18624398]; GPANK1 (Y2H) [PMID 18624398]; CCM2L (Y2H) [PMID 17145710]; WASL (IP) [PMID 16713569]; NFS1 [PMID 17474147]
Interacts with: AFF2 [PMID 17474147]; ARPC5 (Y2H) [PMID 17145710]; MTA1 (IP) [PMID 16189514]; COX6A1 (Y2H) [PMID 18624398]; RIN3 [PMID 17474147]; GABBR1 [PMID 17474147]; ENPP3 [PMID 17474147]; ZKSCAN3 [PMID 17474147]; SLC24A1 [PMID 17474147]; TIAF1 (Y2H) [PMID 17145710]; ACTN2 (IP) [PMID 16713569]; BLNK (IP) [PMID 9697839, 10556826, 16189514]; ARHGAP32 (Y2H) [PMID 20936779]; ERBIN [PMID 17474147]; DLGAP3 [PMID 17474147]; REPS1 (IP) [PMID 16189514]; DOCK3 [PMID 17474147]; SHANK3 [PMID 17474147]; TNFRSF14 [PMID 17474147]; IQGAP1 (Y2H) [PMID 12577067, 17145710]; PHACTR2 [PMID 17474147]; SYNJ2 [PMID 17474147]; KIF26A (IP) [PMID 19914172]; AP2S1 [PMID 12577067]; CNTNAP1 [PMID 17474147]
Interacts with: CTTN (IP) [PMID 11439336, 16189514]; FLII (Y2H) [PMID 17145710]; CD59 (Y2H) [PMID 12577067, 17145710]; DCTN2 (Y2H) [PMID 20936779]; IKBKE (Y2H) [PMID 17145710, 17353931]; DLGAP2 [PMID 17474147]; POMP (Y2H) [PMID 18624398]; CFL1 (Y2H) [PMID 17145710]; CRK (IP) [PMID 8810325, 16713569]; TAL2 [PMID 17474147]; AIRE [PMID 17474147]; SYK (IP) [PMID 16189514]; RNF10 (Y2H) [PMID 18624398]; HELZ (Y2H) [PMID 20936779]; KCNH7 [PMID 17474147]; WDR1 (Y2H) [PMID 17145710, 18624398]; SLC23A1 [PMID 17474147]; PDCD6 (Y2H) [PMID 17145710]; PDCD6IP (Y2H) [PMID 20936779]; SS18 (Y2H) [PMID 20936779]; DENND2B (Y2H) [PMID 9632734, 17145710]; NCKAP5 [PMID 17474147]; SH2D4A (Y2H) [PMID 20936779]; SPTAN1 (Y2H) [PMID 17145710]; SPTBN1 (Y2H) [PMID 17145710]
Interacts with: SRC (IP) [PMID 16713569]; SRP14 (Y2H) [PMID 17145710]; SRP9 (Y2H) [PMID 17145710]; SSBP1 (Y2H) [PMID 17145710]; ARPC4 (Y2H) [PMID 17145710]; RNF7 [PMID 17474147]; RIMS2 [PMID 17474147]; SNX17 [PMID 17474147]; MATR3 (Y2H) [PMID 17145710]; SH3D19 (Y2H) [PMID 20936779]; GSX2 [PMID 17474147]; FCGR2C [PMID 17474147]; NKX2-1 [PMID 17474147]; TFAP2A (Y2H) [PMID 17145710]; SF3B4 [PMID 17474147]; SPRY2 (IP) [PMID 16189514, 16893902]; HNRNPR [PMID 17474147]; SPRY1 (IP) [PMID 16893902]; CCR10 [PMID 17474147]; KIAA1549L (Y2H) [PMID 14667819]; CD22 [PMID 10748054]; MED28 (Y2H) [PMID 15467741, 17145710]; CLU (Y2H) [PMID 18624398]; HIPK3 (Y2H) [PMID 20936779]; MSI2 (Y2H) [PMID 20936779]
Interacts with: FAM110A [PMID 17474147]; LIME1 [PMID 16249387]; SMU1 [PMID 12577067]; AHSG (Y2H) [PMID 18624398]; RIF1 (Y2H) [PMID 20936779]; SHC1 (IP) [PMID 7505797, 7963520, 8940013, 16713569]; SHMT2 (Y2H) [PMID 17145710]; CORO1B (Y2H) [PMID 17145710]; SGCA (IP) [PMID 16189514]; FABP1 (Y2H) [PMID 18624398]; MYLK3 [PMID 17474147]; USP53 (Y2H) [PMID 20936779]; WDR44 (Y2H) [PMID 20936779]; LAX1 [PMID 12359715]; NCKIPSD (IP) [PMID 16189514]; FN1 (Y2H) [PMID 18624398]; MAPK12 (IP) [PMID 16189514]; TSKS [PMID 17474147]; DUSP15 [PMID 17474147]; SNAPC3 [PMID 17474147]; SNRPD2 (Y2H) [PMID 12577067, 17145710]; SMARCD1 [PMID 17474147]; SMARCC2 [PMID 17474147]; SMARCC1 [PMID 17474147]; SMARCD2 [PMID 17474147]
Interacts with: MAPK14 (IP) [PMID 16189514]; DDX39B (Y2H) [PMID 17145710]; SOS2 (Y2H) [PMID 7629138, 14764585, 17145710]; SOS1 (IP) [PMID 7527391, 7629168, 9344843, 16713569]; NEK8 [PMID 17474147]; ACTC1 (Y2H) [PMID 17145710]; SPRYD4 (IP) [PMID 16893902]; DCTN1 (IP) [PMID 16189514]; SLC1A2 (Y2H) [PMID 20936779]; AXL (IP) [PMID 16189514]; SLCO2A1 [PMID 17474147]; SLC6A2 [PMID 17474147]; FLNC [PMID 17474147]; SH2B2 [PMID 9233773]; TRAIP [PMID 17474147]; TUBB4B (Y2H) [PMID 17145710]; SMAD3 [PMID 17474147]; NFASC [PMID 17474147]; LMNA (Y2H) [PMID 17145710]; PRICKLE3 [PMID 17474147]; LMO7 (Y2H) [PMID 17145710]; GAB1 [PMID 8596638, 10913131, 14685170, 20936779]; APOH (Y2H) [PMID 18624398]; LUC7L2 (Y2H) [PMID 17145710]; LCP2 [PMID 17235283]
Interacts with: EIF3D [PMID 17474147]; LEPR [PMID 17474147]; SUV39H2 [PMID 17474147]; FLNB (Y2H) [PMID 17145710, 17474147]; BCL2A1 (IP) [PMID 16189514]; GMFB (Y2H) [PMID 17145710]; PABPC1 (Y2H) [PMID 17145710]; PBXIP1 (Y2H) [PMID 18624398]; MCC (Y2H) [PMID 17145710]; MAP1A (Y2H) [PMID 20936779]; MAP2 [PMID 15536091]; SIGLEC7 [PMID 17474147]; LAT (IP) [PMID 12186560, 16713569, 16906159, 16938345]; C21orf91 (Y2H) [PMID 18624398]; TRPC1 [PMID 17474147]; TSC2 (Y2H) [PMID 18624398]; EXTL3 [PMID 17474147]; TULP1 [PMID 17474147]; TUBA4A (Y2H) [PMID 17145710]; CD19 [PMID 10706702]; GRWD1 (Y2H) [PMID 17145710]; DNM2 [PMID 15834155]; CFH (Y2H) [PMID 18624398]; TPM1 (Y2H) [PMID 17145710]; TPM2 (Y2H) [PMID 17145710]
Interacts with: TNFRSF1A (IP) [PMID 16189514]; ABI3BP (Y2H) [PMID 20936779]; NEXN (Y2H) [PMID 17145710]; AP2A1 (Y2H) [PMID 12577067, 17145710]; GSTK1 (Y2H) [PMID 18624398]; ACTG2 (Y2H) [PMID 12577067, 17145710]; ENO1 (Y2H) [PMID 18624398]; PHGDH (Y2H) [PMID 17145710]; DAPK3 (Y2H) [PMID 17145710]; MYRIP [PMID 17474147]; PTPN23 (Y2H) [PMID 20936779]; RPL36 (Y2H) [PMID 17145710]; ASAP1 [PMID 17474147]; CD72 (IP) [PMID 10706702, 16189514]; CBLB (IP) [PMID 10022120, 12577067, 16189514]; ACAP1 [PMID 17474147]; RPLP2 (Y2H) [PMID 17145710]; RPS3 (Y2H) [PMID 17145710]; RPS9 (Y2H) [PMID 17145710]; RPS11 (Y2H) [PMID 17145710]; RPS8 (Y2H) [PMID 17145710]; RPS14 (Y2H) [PMID 17145710]; RPS13 (Y2H) [PMID 17145710]; RPS5 (Y2H) [PMID 17145710]; RPS3A (Y2H) [PMID 17145710]
Interacts with: PDIA2 [PMID 17474147]; RYR1 [PMID 17474147]; S100A6 (Y2H) [PMID 17145710]; RPS20 (Y2H) [PMID 17145710]; RPS18 (Y2H) [PMID 17145710]; RPS23 (Y2H) [PMID 17145710]; RPS15A (Y2H) [PMID 17145710]; RPS16 (Y2H) [PMID 17145710]; RPS26 (Y2H) [PMID 17145710]; RPS25 (Y2H) [PMID 17145710]; RRAS [PMID 17474147]; RPS28 (Y2H) [PMID 17145710]; ANXA2 (IP) [PMID 16189514]; ATP5F1A (Y2H) [PMID 17145710]; HOXC8 [PMID 17474147]; HNRNPU (Y2H) [PMID 17145710]; HNRNPK (Y2H) [PMID 17145710]; HNRNPH1 (Y2H) [PMID 17145710]; HNRNPH2 (Y2H) [PMID 17145710]; HNRNPF (Y2H) [PMID 17145710]; HNRNPC (IP) [PMID 16189514]; HNRNPA1 (Y2H) [PMID 17145710]; HNRNPA2B1 (Y2H) [PMID 17145710]; KIF13A [PMID 17474147]; DLG4 [PMID 17474147]
Interacts with: HRAS (IP) [PMID 16713569]; HSPA5 (Y2H) [PMID 20936779]; HSP90AB1 (Y2H) [PMID 17145710]; HSPD1 (Y2H) [PMID 17145710]; HSPB1 (Y2H) [PMID 17145710]; HSPA8 (Y2H) [PMID 17145710]; EPS15 [PMID 17474147]; DDX6 (Y2H) [PMID 17145710]; ALK (Y2H) [PMID 17145710]; ID4 [PMID 17474147]; CELSR3 [PMID 17474147]; ACTR3 (Y2H) [PMID 17145710]; FOXH1 [PMID 17474147]; FLT3 [PMID 10080542]; IL6ST [PMID 7963520]; IL5RA [PMID 17474147]; PTPN6 (IP) [PMID 10660620, 16189514]; PTPN1 (IP) [PMID 10660596, 16189514]; PTPRA (IP) [PMID 16189514]; PTPN13 [PMID 17474147]; PTPN12 [PMID 9135065]; PTPN11 (IP) [PMID 7522233, 7523381, 12577067, 16189514]; PTPRK [PMID 17474147]; AKAP2 [PMID 17474147]; IL3RA [PMID 17474147]
Interacts with: IL2RB (IP) [PMID 16189514]; INPPL1 [PMID 15456754]; INPP5D [PMID 15456754]; BRD4 [PMID 17474147]; IMPDH2 (Y2H) [PMID 17145710]; ILF3 (Y2H) [PMID 17145710]; DAB2 (IP) [PMID 11371563, 16713569, 17474147, 20936779]; RBBP7 (Y2H) [PMID 17145710]; RBBP6 (Y2H) [PMID 20936779]; RASA1 (IP) [PMID 16713569]; RAPSN (IP) [PMID 16189514]; MOK [PMID 17474147]; IRS1 [PMID 7862167]; FOXJ1 [PMID 17474147]; ITIH4 (Y2H) [PMID 18624398]; ITGB4 (IP) [PMID 16713569]; ITPR3 (Y2H) [PMID 17145710]; FGFR1 (IP) [PMID 16713569]; ARPC2 (Y2H) [PMID 17145710]; RET (IP) [PMID 15677445, 16189514]; RIT1 [PMID 17474147]; KDR (IP) [PMID 16966330]; KCNQ1 [PMID 17474147]; TNPO1 [PMID 17474147]; KIT (IP) [PMID 10022833, 10377264, 16713569]
Interacts with: KRT18 (Y2H) [PMID 12577067, 17145710]; KRT17 (Y2H) [PMID 12577067, 17145710]; KRT8 (Y2H) [PMID 12577067, 17145710]; KRT7 (Y2H) [PMID 12577067, 17145710]; RPL4 (Y2H) [PMID 17145710]; RPL3 (Y2H) [PMID 17145710]; RPL24 (Y2H) [PMID 17145710]; RPL27 (Y2H) [PMID 17145710]; RPL26 (Y2H) [PMID 17145710]; RPL27A (Y2H) [PMID 17145710]; RPL31 (Y2H) [PMID 17145710]; RPL35A (Y2H) [PMID 17145710]; RPL7 (Y2H) [PMID 17145710]; RPL10 (Y2H) [PMID 17145710]; RPL13 [PMID 17474147]; RPL12 (Y2H) [PMID 17145710]; RPL18A (Y2H) [PMID 17145710]; RPL18 (Y2H) [PMID 17145710]; RPL21 (Y2H) [PMID 17145710]; RPL23A (Y2H) [PMID 17145710]; BTK (Y2H) [PMID 20936779]; ADA (IP) [PMID 16189514]; CAMK2D (Y2H) [PMID 17145710]; PRMT5 (Y2H) [PMID 17145710]; POLR2A (Y2H) [PMID 18624398]
Interacts with: POLD1 [PMID 17474147]; VAV3 (Y2H) [PMID 12577067, 17145710]; CCR5 (Y2H) [PMID 17145710]; KHDRBS1 (IP) [PMID 16713569]; UBC [PMID 12577067]; UBA52 (Y2H) [PMID 20936779]; PPIA (Y2H) [PMID 17145710]; PPP1CB (Y2H) [PMID 17145710]; PPP1R9B (Y2H) [PMID 17145710]; IPO7 (Y2H) [PMID 17145710]; PPP3CA (Y2H) [PMID 17145710, 17474147]; PPP3CB [PMID 17474147]; TGOLN2 [PMID 17474147]; STRADB (Y2H) [PMID 18624398]; PRAP1 (Y2H) [PMID 18624398]; UGDH (Y2H) [PMID 17145710]; SEPTIN9 [PMID 17474147]; VAV2 (Y2H) [PMID 12577067, 17145710]; VAV1 (IP) [PMID 7651724, 9013873, 15558030, 16713569]; PRKAR1A (IP) [PMID 9050991, 16189514]; PRKDC (Y2H) [PMID 17145710]; PNMA2 [PMID 17474147]; PRKAB1 (Y2H) [PMID 18624398]; PRNP (IP) [PMID 16713569]; LAT2 (IP) [PMID 12514734, 16713569]
Interacts with: ZNF274 [PMID 17474147]; SRSF10 (Y2H) [PMID 17145710]; WIPF1 (Y2H) [PMID 20936779]; WAS (IP) [PMID 16713569]; MAP2K5 [PMID 17474147]; HTRA1 (Y2H) [PMID 17145710]; EXTL1 [PMID 17474147]; RUVBL2 (Y2H) [PMID 17145710]; ZAP70 [PMID 8798643]; PSMD10 (IP) [PMID 16189514]; PTBP1 (Y2H) [PMID 17145710]; TCERG1 (Y2H) [PMID 20936779]; PTK2 (IP) [PMID 9148935, 16713569]; ZNF32 [PMID 17474147]; FUBP3 [PMID 17474147]; KMT2B [PMID 17474147]; UACA (Y2H) [PMID 17145710]; CSN2 (Y2H) [PMID 20936779]; MPRIP [PMID 12577067]; CYTH2 [PMID 17474147]; OS9 [PMID 17474147]; MAP4K1 [PMID 11279207, 17474147]; MAP4K5 (Y2H) [PMID 17145710]; TRIM39 [PMID 17474147]; KIF3A (Y2H) [PMID 20936779]
Interacts with: CELF2 [PMID 17474147]; MEPE [PMID 17474147]; CUTA (Y2H) [PMID 18624398]; NXPH3 [PMID 17474147]; CORO1C (Y2H) [PMID 17145710]; PARD3 [PMID 17474147]; MYO3B (Y2H) [PMID 17145710]; CDK5R1 [PMID 17474147]; TPX2 [PMID 17474147]; RIMS1 [PMID 17474147]; A2M (Y2H) [PMID 18624398]; VPS13A [PMID 17474147]; RHOU [PMID 15556869]; EPHB1 (Y2H) [PMID 8798570, 17145710]; SHANK2 [PMID 17474147]; SELENON [PMID 17474147]; DKK1 [PMID 17474147]; CBL (IP) [PMID 7642581, 8621719, 8950973, 16713569]; PIK3C2B [PMID 11533253, 17474147]; PITX2 (Y2H) [PMID 18624398]; PIK3R1 (IP) [PMID 7642581, 16713569]; PIK3R2 (Y2H) [PMID 20936779]; CCL5 (IP) [PMID 16189514]; PKM (Y2H) [PMID 17145710]; PLCG1 (IP) [PMID 7629168, 16713569]
Interacts with: PLEC (Y2H) [PMID 12577067, 17145710]; WIPF2 (Y2H) [PMID 20936779]; EP300 (Y2H) [PMID 20936779]